Conditional Wnt pathway activation, mRNA tagging, and microarray analysis to identify seam and VPC-specific Wnt targets
Identification of Wnt Pathway Target Genes Regulating the Division and Differentiation of Larval Seam Cells and Vulval Precursor Cells in Caenorhabditis elegans. Lakshmi Gorrepati, et al. G3 (Bethesda). 2015 Aug;5(8):1551-1566. PMC4528312, F1

Conditional Wnt pathway activation, mRNA tagging, and microarray analysis to identify seam and VPC-specific Wnt targets. Outlined here is the procedure used to conditionally activate the Wnt pathway in L2/L3 worms by heat shock and enrich for transcripts expressed in the seam cells and VPCs using the mRNA tagging method. An SC+VPC-specific enhancer element from the bar-1 gene (bar-1e) was used to drive FLAG-tagged poly-A tail binding protein (PAB-1) in the seam cells and VPCs. Crosslinked FLAG-PAB-1-mRNA complexes were immunoprecipitated, enriching for transcripts from those cell types. Transcript profiles after heat shock from the three indicated strains were determined using a C. elegans genomic DNA microarray, and transcripts upregulated in response to Wnt pathway activation were identified. A subset of genes was subject to further in vivo characterization based on criteria of their identity or independent qPCR validation.

Candidate Homo sapiens genes, from OCR of the figure and alias matching: TMEM132D, WNT7B, WNT8A, PABPC1, WNT7A, TWIST1, WNT4, WNT8B, WNT10B, WNT6, WNT9B, WNT5B, WNT16, WNT3A, WNT2B, WNT1, WNT3, WNT11, WNT5A, WNT10A, WNT2, WNT9A
